glycerate kinase (Glycerate kinase 2, garK, UniProt P23524)

Organism: Escherichia coli K-12
EC: 2.7.1.165

Reactions catalysed:
Glyceric acid + Adenosine triphosphate => Hydrogen Ion + Adenosine diphosphate + 2-Phosphoglyceric acid
Glyceric acid + Adenosine triphosphate => Adenosine diphosphate + Hydrogen Ion + 3-Phosphoglyceric acid
Glyceric acid + Adenosine triphosphate => 2-Phospho-D-glyceric acid + Adenosine diphosphate + Hydrogen Ion

Function:
Involved in glycerate kinase activity. ATP + (R)-glycerate = ADP + 3-phospho-(R)- glycerate.